ALG7 (SGD:S000000447)
Organism: Saccharomyces cerevisiae S288C
Type: Gene Ontology causal activity model

Annotated activities:
- ALG7 has UDP-N-acetylglucosamine-dolichyl-phosphate N-acetylglucosaminephosphotransferase activity [mutant phenotype: PMID 6096695]
- ALG7 acts in aerobic respiration [mutant phenotype: PMID 15794922]
- ALG7 acts in protein N-linked glycosylation [mutant phenotype: PMID 15794922]
Other statements:
- ALG7 (located in endoplasmic reticulum) [high throughput direct assay: PMID 26928762]
- ALG7 (part of UDP-N-acetylglucosamine transferase complex) [direct assay: PMID 19129246]